Possible Homo sapiens genes, matched automatically to the figure's text: FOSL1, JUN, AKT1, AKT2, AKT3, FOSL2, FOS, FOSB, PIK3CG, PIK3R4, JUNB, JUND, PIK3R5, PIK3R3, PIK3CA, PIK3CB, PIK3CD, PIK3R6, MMP9

Caption: . A proposed diagram for the casticin-mediated inhibitory effects on the migration and invasion of breast cancer cells.
Paper: Casticin inhibits breast cancer cell migration and invasion by down-regulation of PI3K/Akt signaling pathway. Li Fan, et al. Biosci Rep. 2018 Dec 21;38(6):BSR20180738. PMC6265615, Figure 8
Pathway figure: Casticin inhibits breast cancer cell migration and invasion by down-regulation of PI3K/Akt signaling pathway
